# SLC7A7
Organism: Homo sapiens
Identifier: Q9UM01
Protein name: Y+L amino acid transporter 1

Regulation collected from pathway and interaction resources:
CREB1 (Cyclic AMP-responsive element-binding protein 1) activates SLC7A7 [SPIKE; PMID 20864035]
NR1H4 (Bile acid receptor) induces transcription of SLC7A7 [NTNU.Curated; PMID 19605523]

Intercellular roles and location: intracellular, plasma membrane, receptor, transmembrane, transporter